Glycerol degradation via glycerol kinase pathway in Escherichia coli O8 (strain IAI1)

Class: Polyol metabolism

Sub-pathway: sn-glycerol 3-phosphate from glycerol
Step 1 of 1: Glycerol kinase, gene glpK (ECIAI1_4131), UniProt B7M6X7, EC 2.7.1.30
  glycerol + ATP = sn-glycerol 3-phosphate + ADP + H(+) [RHEA:21644]
  Regulation: Activity of this regulatory enzyme is affected by several metabolites. Allosterically and non-competitively inhibited by fructose 1,6-bisphosphate (FBP) and unphosphorylated phosphocarrier protein EIIA-Glc (III-Glc), an integral component of the bacterial phosphotransferase (PTS) system.
  Evidence for the pathway: by sequence model

Sub-pathway: glycerone phosphate from sn-glycerol 3-phosphate (anaerobic route)
Step 1 of 1: Anaerobic glycerol-3-phosphate dehydrogenase subunit B, gene glpB (ECIAI1_2320), UniProt B7M5S7, EC 1.1.5.3
  a quinone + sn-glycerol 3-phosphate = dihydroxyacetone phosphate + a quinol [RHEA:18977]
  Cofactors: FMN
  Function: Conversion of glycerol 3-phosphate to dihydroxyacetone. Uses fumarate or nitrate as electron acceptor.
  Evidence for the pathway: by sequence model
